2-ethylhexanoic acid
Rattus norvegicus, Comparative Toxicogenomics Database, MeSH C040668

2-ethylhexanoic acid results in increased expression of mRNA:
- Fabp3, Ppara, Pparg, Slc27a1 (PMID 15647598)

2-ethylhexanoic acid results in increased expression of protein:
- Fabp3, Ppara, Pparg, Slc27a1 (PMID 15647598)

2-ethylhexanoic acid affects the expression of mRNA:
- Ppard (PMID 15647598)

2-ethylhexanoic acid affects the expression of protein:
- Ppard (PMID 15647598)

Interactions in context:
- UGT2B1 protein results in increased glucuronidation of 2-ethylhexanoic acid (PMID 8302279)
